GUCY1A2 (guanylate cyclase 1, soluble, alpha 2)
Signalling relations curated in SPIKE. Organism: Homo sapiens.

- Member of: SGC alpha (family); SGC(A2-B3) (complex); SGC1(A2-B2) (complex)